(-)-Medicarpin (cpd07389) in ModelSEED biochemistry

formula C16H14O4, charge 0, mass 270.0; SMILES COc1ccc2c(c1)O[C@H]1c3ccc(O)cc3OC[C@@H]21; InChIKey NSRJSISNDPOJOP-BBRMVZONSA-N

Synonyms: (6aR,11aR)-9-methoxy-6a,11a-dihydro-6H-[1]benzofuro[3,2-c]chromen-3-ol; (6aR,11aR)-medicarpin; Medicarpin; demethylhomopterocarpin; medicarpin

KEGG C10503; MetaCyc CPD-3402; ChEBI 100

Formed in:
- NADPH + H+ + Vestitone => H2O + NADP + (-)-Medicarpin (rxn06278, EC 1.1.1.246)
- DMI => H2O + (-)-Medicarpin (rxn07552, EC 4.2.1.139)
- Vestitol => 2 H+ + (-)-Medicarpin (rxn07553)
- 7,2'-dihydroxy-4'-methoxy-isoflavanol carbocation intermediate 2 <=> H2O + 3 H+ + (-)-Medicarpin (rxn28290)
- 7,2'-dihydroxy-4'-methoxy-isoflavanol-quinonemethide-intermediate-2 <=> H2O + H+ + (-)-Medicarpin (rxn28293)
Consumed in:
- (-)-Medicarpin => Vestitone (rxn07117)
- UDP-glucose + (-)-Medicarpin => UDP + H+ + (-)-Medicocarpin (rxn07554, EC 2.4.1.170)
- (-)-Medicarpin => (-)-Medicocarpin (rxn07557)
- (-)-Medicarpin + UDP-GLUCOSE => UDP + H+ + (-)-Medicocarpin (rxn23895, EC 2.4.1.170)
- beta-D-Glucose + (-)-Medicarpin => H2O + (-)-Medicocarpin (rxn23898)
- NADPH + H+ + (-)-Medicarpin <=> NADP + Vestitol (rxn25242, EC 1.3.1.-)
- NADPH + H+ + (-)-Medicarpin <=> NADP + (-)-Vestitol (rxn39853)
- O2 + H+ + (-)-Medicarpin + NADH-P-OR-NOP <=> H2O + NAD-P-OR-NOP + 1alpha-hydroxy-medicarpin (rxn40701)
- D-Glucose + (-)-Medicarpin => H2O + (-)-Medicocarpin (rxn41960)